Organism: Homo sapiens

Complexes listed under this subunit:
1. [this subunit] x2 [PDB; PDB:4ae4]

Subunit: UBAP1